APOF (Homo sapiens): relations recorded in Comparative Toxicogenomics Database

APOF is affected by 1-naphthyl isothiocyanate [PMID 27344345]; aflatoxin B1 [PMID 27153756]; benzo[a]pyrene [PMID 27901495]; bisphenol A [PMID 30903817]; calcitriol [PMID 21592394]; chlorpromazine [PMID 27344345]; copper(II) sulfate [PMID 19549813]; cyclosporin A [PMID 19770486, 25562108, 27344345]; niclosamide [PMID 28284560]; paracetamol [PMID 22230336]; quercetin [PMID 21632981]; sodium arsenite [PMID 25879800]; tebuconazole [PMID 30458266]; testosterone [PMID 21592394]; urethane [PMID 28818685]; valproic acid [PMID 29154799].